An enzyme

[Reaction]
* Cleavage of the bond UDP-N-acetylmuramoyl-L-alanyl-gamma-D-glutamyl-meso-2,6-diaminoheptanedioyl-D-alanyl!D-alanine

[Reactions in KEGG]
* UDPMurNAc(oyl-L-Ala-D-gamma-Glu-L-Lys-D-Ala-D-Ala) + H2O <=> UDP-N-acetylmuramoyl-L-alanyl-D-glutamyl-L-lysyl-D-alanine + D-Alanine (R04611)
* UDP-N-acetylmuramoyl-L-alanyl-D-glutamyl-6-carboxy-L-lysyl-D-alanyl-D-alanine + H2O <=> UDP-N-acetylmuramoyl-L-alanyl-D-gamma-glutamyl-meso-2,6-diaminopimeloyl-D-alanine + D-Alanine (R08850)

Name of this enzyme: muramoylpentapeptide carboxypeptidase
EC 3.4.17.8
Class: Hydrolases > Acting on peptide bonds (peptidases) > Metallocarboxypeptidases
Also called: D-alanine carboxypeptidase I; DD-carboxypeptidase; D-alanine carboxypeptidase; D-alanyl-D-alanine carboxypeptidase; D-alanine-D-alanine-carboxypeptidase; carboxypeptidase D-alanyl-D-alanine; carboxypeptidase I; UDP-N-acetylmuramoyl-tetrapeptidyl-D-alanine alanine-hydrolase; D-alanyl-D-alanine peptidase; DD-peptidase; penicillin binding protein 5; PBP5; PdcA; VanY; dacA (gene name)

[Comment]
* A bacterial enzyme that requires a divalent cation for activity. Does not cleave the C-terminal D-alanine from the product of the above reaction, UDP-N-acetyl-muramoyl-L-alanyl-gamma-D-glutamyl-meso-2,6-diaminoheptanedioyl-D-alanine. Competitively inhibited by penicillins and cephalosporins.

[History]
* EC 3.4.17.8 created 1972 as EC 3.4.12.6, transferred 1978 to EC 3.4.17.8

[References]
* Izaki K and Strominger JL. Biosynthesis of the peptidoglycan of bacterial cell walls. XIV. Purification and properties of two D-alanine carboxypeptidases from Escherichia coli. J Biol Chem 243:3193-201 (1968) PMID:4871206
